MNXR155319: reaction in the MetaNetX namespace

Reaction: Oxidized electron acceptor (MNXM1092949) + CO (MNXM726637) + H2O (WATER) = Reduced electron acceptor (MNXM1092950) + CO2 (MNXM13)
Not balanced or not checked.
Compounds:
- Oxidized electron acceptor (MNXM1092949; biggM:elecacceptoxi)
- CO (MNXM726637; chebi:17245), CO, charge 0, SMILES [C-]#[O+]
- H2O (WATER; mnx:WATER), H2O, charge 0, SMILES [H]O[H]
- Reduced electron acceptor (MNXM1092950; biggM:elecacceptred)
- CO2 (MNXM13; chebi:16526), CO2, charge 0, SMILES O=C=O

The same reaction in each source database:
- BiGG COAO: CO2 CO2 + 2 H+ + Reduced electron acceptor = H2O H2O + Carbon monoxide + Oxidized electron acceptor
